# AHSG (alpha 2-HS glycoprotein)

Organism: Homo sapiens
Source: PhosphoSitePlus regulatory sites

Modified sites with a known effect (3):
- S138 phosphorylation: KCDSSPDsAEDVRKV | process: carcinogenesis, induced | PMID 36114575
- S328 phosphorylation: MGVVSLGsPSGEVSH | process: signaling pathway regulation | note: repair insulin signaling | PMID 35522655
- S330 phosphorylation: VVSLGSPsGEVSHPR | function: activity, inhibited | note: Inhibits insulin-induced GLUT4 translocation, glucose uptake/glycogen synthesis | PMID 31084489

Protein type: Secreted; Secreted, signal peptide
UniProt: P02765
